Target: NXPH4
Organism: Homo sapiens
Identifier: O95158
Protein name: Neurexophilin-4

Regulation collected from pathway and interaction resources:
E2F4 (Transcription factor E2F4) regulates transcription of NXPH4 [HTRIdb; PMID 17531812]

Intercellular roles and location: ecm, extracellular, secreted